EIF2S1 (eukaryotic translation initiation factor 2, subunit 1 alpha, 35kDa)
Signalling relations curated in SPIKE. Organism: Homo sapiens.

Member of: eIF2 subunit complex (complex)
Upstream: EIF2AK2 inhibits (-) EIF2S1 by phosphorylation [Klann 2004, PMID 15550948]
Upstream: EIF2AK4 inhibits (-) EIF2S1 by phosphorylation [Klann 2004, PMID 15550948] [Jiang 2005, PMID 15355306]
Upstream: EIF2AK1 inhibits (-) EIF2S1 by phosphorylation [Klann 2004, PMID 15550948]
Upstream: NRF1 activates (+) EIF2S1 by transcription regulation [Piantadosi 2006, PMID 16230352]
Interacts with: EIF2AK2 (IP) [PMID 9431994]; TRAF6 (Y2H) [PMID 17145710]; EIF4G2 [PMID 16932749]; PPP1CC (Y2H) [PMID 17145710]; PRKCA (IP) [PMID 17290288]; EIF1B (Y2H) [PMID 17145710, 17353931]